Subunit: SLC4A8
Organism: Homo sapiens

Complexes listed under this subunit:
1. SLC4A8 x2 [PDB; PDB:5jho]